BIRC6: innate immunity interactions
Curated in InnateDB. Organism: Homo sapiens.

- BIRC6 interacts with HTRA2 (physical association). anti tag coimmunoprecipitation, kidney cell line, PMID 15300255; pull down, PMID 15507451; enzymatic study, PMID 15507451; coimmunoprecipitation, PMID 15300255; coimmunoprecipitation, PMID 15200957
- BIRC6 physically interacts with DIABLO (physical interaction). anti tag coimmunoprecipitation, kidney cell line, PMID 15300255; coimmunoprecipitation, kidney cell line, PMID 15200957; enzymatic study, PMID 15300255; pull down, PMID 15507451; enzymatic study, PMID 15200957; coimmunoprecipitation, PMID 15300255
- CASP9 physically interacts with BIRC6 (physical interaction). anti tag coimmunoprecipitation, kidney cell line, PMID 15300255; enzymatic study, PMID 15507451; pull down, PMID 15507451; coimmunoprecipitation, PMID 15300255; coimmunoprecipitation, PMID 15200957
- Complex of 3 interactors (physical association). coimmunoprecipitation, kidney cell line, PMID 15507451
- Ubiquitination reaction involving BIRC6 and CASP9 (ubiquitination; BIRC6 as enzyme, CASP9 as enzyme target). ubiquitination reaction, PMID 15300255
- Ubiquitination reaction involving BIRC6 and DIABLO (ubiquitination; BIRC6 as enzyme, DIABLO as enzyme target). ubiquitination reaction, kidney cell line, PMID 15300255